Overview of the response to unfolded proteins in the intermembrane space (IMS) in mammals
The mitochondrial unfolded protein response, a conserved stress response pathway with implications in health and disease. Virginija Jovaisaite, et al. J Exp Biol. 2014 Jan 1;217(1):137-143. PMC3867496, Fig. 3

Overview of the response to unfolded proteins in the intermembrane space (IMS) in mammals. ROS, produced by stressed mitochondria, activate protein kinase B (AKT), which consequently phosphorylates estrogen receptor α (ERα). Activated ERα then induces IMS protein quality control by increasing the activity of proteasome 26S and inducing the transcription of IMS protease HTRA2 and mitochondrial regulator NRF1.

Candidate Homo sapiens genes, from OCR of the figure and alias matching: AKT1, CXCL8, HTRA2, AKT3, AKT2
